Polyethyleneimine
Rattus norvegicus, Comparative Toxicogenomics Database, MeSH D011094

Effects on cell and tissue processes:
- Guanylyl Imidodiphosphate promotes the reaction [Polyethyleneimine results in increased histamine secretion mediated by immunoglobulin], in Mast Cells, Cells, Cultured (PMID 1692096)
- Lidocaine inhibits the reaction [Polyethyleneimine results in increased histamine secretion mediated by immunoglobulin], in Mast Cells, Cells, Cultured (PMID 1692096)
- Pertussis Toxin inhibits the reaction [Polyethyleneimine results in increased histamine secretion mediated by immunoglobulin], in Mast Cells, Cells, Cultured (PMID 1692096)
- Polyethyleneimine results in increased histamine secretion mediated by immunoglobulin, in Mast Cells, Cells, Cultured (PMID 1692096)
